Relations of Homo sapiens PTCSC3 in Comparative Toxicogenomics Database, through Pathway Commons

PTCSC3 is affected by N,N-diethyl-m-toluamide [PMID 28991164]; fipronil [PMID 28991164]; propofol [PMID 35238236].